HSFX1 (heat shock transcription factor family, X-linked 1)
Homo sapiens, CollecTRI2

Regulator class: DNA-binding transcription factor
Content: signed links from curated resources and from text mining of abstracts (ExTRI2); counts in brackets are statements of an increase or a decrease

Activated targets (2):
- BAX (BCL2 associated X, apoptosis regulator): ExTRI2; PMID 28578968
- LGALS4 (galectin 4): ExTRI2; PMID 7565675
